Lpin1 (MGI:MGI:1891340)
GO-CAM causal activity model. Organism: Mus musculus.

Annotated activities:
- Lpin1 has RNA polymerase II-specific DNA-binding transcription factor binding [PMID 20385772]
- Lpin1 has histone deacetylase binding [PMID 20385772]
- Lpin1 acts causally upstream of or within negative regulation of transcription by RNA polymerase II [PMID 20385772]
- Lpin1 acts causally upstream of or within ruffle organization (occurs in adipocyte; occurs in inguinal fat pad) [PMID 10438476]
- Lpin1 acts causally upstream of or within immune response [PMID 22337502]
- Lpin1 acts causally upstream of or within regulation of fat cell differentiation (occurs in adipose tissue) [PMID 11138012]
- Lpin1 acts causally upstream of or within lipid metabolic process [PMID 22337502, PMID 2722772]
- Lpin1 acts causally upstream of or within cellular response to insulin stimulus (occurs in adipocyte; occurs in inguinal fat pad) [PMID 10438476]
- Lpin1 acts causally upstream of or within actin cytoskeleton organization (occurs in inguinal fat pad; occurs in adipocyte) [PMID 10438476]
- Lpin1 acts causally upstream of or within positive regulation of transcription by RNA polymerase II [PMID 20385772]
- Lpin1 has phosphatidate phosphatase activity [PMID 17158099]
- Lpin1 has protein binding; input Ppara [PMID 20385772]
- Lpin1 has protein binding; input Nfatc4 [PMID 20385772]
Other statements:
- Lpin1 (located in nucleus) [PMID 11138012]
- Lpin1 (part of transcription regulator complex) [PMID 20385772]